Reaction: beta-D-Glucose 1-phosphate + L-Sorbose <-> Phosphate + alpha-(1,5)-D-Glucose-L-sorbose (SABIO-RK)

Escherichia coli: kojibiose phosphorylase (EC 2.4.1.230), ycjT (P77154). Source: Discovery of a Kojibiose Phosphorylase in Escherichia coli K-12 (PMID 29684280).
  beta-D-Glucose 1-phosphate + L-Sorbose => Phosphate + alpha-(1,5)-D-Glucose-L-sorbose; rate law Michaelis-Menten; recombinant; 30 °C; concentration(unknown compound) 1e-06 M, Km(L-Sorbose) 0.0079 ± 0.001 M, kcat 1.2 ± 0.5 s^-1, kcat/Km(L-Sorbose) 150 ± 70 M^-1 s^-1, concentration(beta-D-Glucose 1-phosphate) 0.008 M